Relations of Homo sapiens (S)-N-Methylsalsolinol in Recon X, through Pathway Commons
Pathway Commons derived these pairs by rule from the database's reactions. Any PMIDs belong to those reactions, and may not test the pair.

(S)-N-Methylsalsolinol is produced from (S)-salsolinol [PMID 8891913, 10556560]; 3-methoxytyramine [PMID 8891913, 10556560]; S-adenosyl-L-methionine [PMID 8891913, 10556560]; acetaldehyde [PMID 8891913, 10556560].
(S)-N-Methylsalsolinol is used to produce 3-methoxytyramine [PMID 8891913, 10556560]; acetaldehyde [PMID 8891913, 10556560].